ZNF316: innate immunity interactions
Curated in InnateDB. Organism: Homo sapiens.

ZNF707 interacts with ZNF316 (physical association). anti tag coimmunoprecipitation, epithelial cell, embryonic kidney cell line, PMID 26186194